TNFR1-mediated survival and cell death pathways
Molecular Insights into the Mechanism of Necroptosis: The Necrosome as a Potential Therapeutic Target. Jing Chen, et al. Cells. 2019 Dec;8(12):1486. PMC6952807, Figure 1

TNFR1-mediated survival and cell death pathways. The binding of TNFα to TNFR1 triggers multiple signaling pathways, including NF-κB, apoptosis and necroptosis. Upon stimulation, TNFα induces the formation of a membrane-associated complex I, which consists of RIPK1, TRADD, TRAF2/5, LUBAC and cIAP1/2. Within complex I, cIAP1/2 and LUBAC induce Lys63-linked polyubiquitination of RIPK1. The polyubiquitin chain of RIPK1 serves as a scaffold for further recruitment of IKK (IKKα, IKKβ and NEMO) and TAK1(TAK1, TAB1 and TAB2) complexes, eventually leading to activation of NF-κB pathway and cell survival. Deubiquitination of RIPK1 by CYLD or A20 induces the dissociation of TRADD and RIPK1 from TNFR1, which leads to the formation of either of complex IIa or complex IIb. FADD and pro-caspase-8 are recruited to TRADD and RIPK1 to form complex IIa, resulting in the activation of caspase-8 by oligomerization and cleavage. In the absence of cIAP1/2, TAK1 or IKK complex, complex IIb, which contains RIPK1, FADD and pro-caspase-8 except TRADD, is formed and then activate caspase-8. Then, caspase-8 induces apoptosis. RIPK3-dependent necroptosis is induced when caspase-8 activity is blocked, for example by cFLIP or the pan-caspase inhibitor zVAD-fmk.

Text mining of the figure suggests these Homo sapiens genes: TRAF2, TRADD, CYLD, TAB1, TAB2, RIPK1, FADD, CASP8, RIPK3, MLKL
